Fatty acid biosynthesis in Chromohalobacter israelensis (strain ATCC BAA-138 / DSM 3043 / CIP 106854 / NCIMB 13768 / 1H11) (Chromohalobacter salexigens)

Class: Lipid metabolism

Member: Acyl carrier protein, gene acpP (Csal_1602), UniProt Q1QX53
  Location: Cytoplasm
  Function: Carrier of the growing fatty acid chain in fatty acid biosynthesis.
  Evidence for the pathway: by sequence model
Member: 3-hydroxydecanoyl-[acyl-carrier-protein] dehydratase, gene fabA (Csal_0457), UniProt Q1R0D9, EC 4.2.1.59, 5.3.3.14
  a (3R)-hydroxyacyl-[ACP] = a (2E)-enoyl-[ACP] + H2O [RHEA:13097]
  (3R)-hydroxydecanoyl-[ACP] = (2E)-decenoyl-[ACP] + H2O [RHEA:41860]
  (2E)-decenoyl-[ACP] = (3Z)-decenoyl-[ACP] [RHEA:23568]
  Location: Cytoplasm
  Evidence for the pathway: by sequence model
Member: Enoyl-[acyl-carrier-protein] reductase [NADH], gene fabV (Csal_2823), UniProt Q1QTN9, EC 1.3.1.9
  a 2,3-saturated acyl-[ACP] + NAD(+) = a (2E)-enoyl-[ACP] + NADH + H(+) [RHEA:10240]
  Function: Involved in the final reduction of the elongation cycle of fatty acid synthesis (FAS II). Catalyzes the reduction of a carbon-carbon double bond in an enoyl moiety that is covalently linked to an acyl carrier protein (ACP).
  Evidence for the pathway: by sequence model
